Turgorin
KEGG compound C10837

Properties
- Formula: C13H15O13S
- Exact mass: 411.0233
- Mol weight: 411.32

Cross-references
- CAS: 80220-30-0
- PubChem: 13020
- ChEBI: 9780
- KNApSAcK: C00002679
- J-GLOBAL: J2.783.619D
